Caption: H. pylori stimulates cancer cell motility through the combined CagA-dependent and -independent signaling. CagA is injected into the cell via the α5β1 integrin and associates with known regulators of cell adhesion and motility. CagA-independent activation of the β1 integrin signaling pathway leads to Src-induced JNK stimulation, which in combination with FAK causes paxillinTyr-118 phosphorylation. Although both CagA-dependent and CagA-independent signaling pathways are necessary, neither pathway is sufficient by itself for H. pylori-induced cell motility.
Paper: The β1 Integrin Activates JNK Independent of CagA, and JNK Activation Is Required for Helicobacter pylori CagA+-induced Motility of Gastric Cancer Cells. Jared L. Snider, et al. J Biol Chem. 2008 May 16;283(20):13952-13963. PMC2376240, F8
Pathway figure: The B1 Integrin Activates JNK Independent of CagA, and JNK Activation Is Required for Helicobacter pylori CagA+-induced Motility of Gastric Cancer Cells
